Pathway: polypeptide chain elongation
Organism: Staphylococcus aureus (strain USA300 / TCH1516)

Class: Protein biosynthesis

Member: Elongation factor P, gene efp (USA300HOU_1530), UniProt A8Z468
  Location: Cytoplasm
  Function: Involved in peptide bond synthesis. Stimulates efficient translation and peptide-bond synthesis on native or reconstituted 70S ribosomes in vitro. Probably functions indirectly by altering the affinity of the ribosome for aminoacyl-tRNA, thus increasing their reactivity as acceptors for peptidyl transferase.
  Evidence for the pathway: by sequence model
